FAH deficiency in tyrosine degradation
KEGG network element N00709, Homo sapiens
Type: Variant

[Definition]
Tyr -- TAT >> HPD >> HGD >> GSTZ1 >> FAH*

[Steps]
1. Tyr (L-Tyrosine) is processed by TAT, then HPD, then HGD, then GSTZ1.
2. The mutant FAH* fails to act on the product of GSTZ1.

[Variants]
* 2184v1 (FAH*)  FAH deficiency

[Metabolites]
* L-Tyrosine (C00082)

[Genes]
* TAT; tyrosine aminotransferase (GeneID 6898)
* HPD; 4-hydroxyphenylpyruvate dioxygenase (GeneID 3242)
* HGD; homogentisate 1,2-dioxygenase (GeneID 3081)
* GSTZ1; glutathione S-transferase zeta 1 (GeneID 2954)
* FAH; fumarylacetoacetate hydrolase (GeneID 2184)

[Network maps]
* Phenylalanine and tyrosine metabolism (nt06016)

[Diseases]
* Tyrosinemia (H00165)

[References]
* Arranz JA et al. Splicing mutations, mainly IVS6-1(G>T), account for 70% of fumarylacetoacetate hydrolase (FAH) gene alterations, including 7 novel mutations, in a survey of 29  tyrosinemia type I patients. Hum Mutat 20:180-8 (2002) doi:10.1002/humu.10084
